Curated chemical-gene interactions, Comparative Toxicogenomics Database
Organism: Mus musculus

Interactions in context:
- the compound inhibits the reaction [Haloperidol results in increased expression of FOS protein] (PMID 15140647)

Compound: ifenprodil (MeSH C010739)
